Gdpd5 (glycerophosphodiester phosphodiesterase domain containing 5)
Mus musculus, PhosphoSitePlus regulatory sites

Protein type: EC 3.1.-.-; Membrane protein, integral; Membrane protein, multi-pass; Phosphodiesterase
UniProt: Q640M6

Modified sites with a known effect (1):
- T587 phosphorylation: ANANSTAtPVGPRNA | function: enzymatic activity, induced | PMID 23589856
